# hsa-miR-190a-3p

Organism: Homo sapiens
Source: miRTarBase
Content: experimentally tested microRNA to target interactions; genes are those of the organism named

Repressed targets with strong evidence (1):
- PTEN (phosphatase and tensin homolog): Luciferase reporter assay, qRT-PCR, Western blotting (site AAGAAUUUCAUGAAUAUAUAU); PMID 32099409

Weak evidence from HITS-CLIP, PMID 19536157 (1):
NDUFAF7

Weak evidence from HITS-CLIP, PMID 21572407 (50):
- ADAMTS9 (ADAM metallopeptidase with thrombospondin type 1 motif 9)
- ADD2 (adducin 2)
- AHCYL2 (adenosylhomocysteinase like 2)
- ARHGEF11 (Rho guanine nucleotide exchange factor 11)
- B4GALT6 (beta-1,4-galactosyltransferase 6)
- BRMS1L (BRMS1 like transcriptional repressor)
- C18orf32 (chromosome 18 open reading frame 32)
- CADM1 (cell adhesion molecule 1)
- CCN4 (cellular communication network factor 4)
- CXCL5 (C-X-C motif chemokine ligand 5)
- DCAF4L1 (DDB1 and CUL4 associated factor 4 like 1)
- FAM47E-STBD1 (FAM47E-STBD1 readthrough)
- GREB1L (GREB1 like retinoic acid receptor coactivator)
- HACE1 (HECT domain and ankyrin repeat containing E3 ubiquitin protein ligase 1)
- IGF1R (insulin like growth factor 1 receptor)
- IGFBP1 (insulin like growth factor binding protein 1)
- IKZF2 (IKAROS family zinc finger 2)
- KCNB1 (potassium voltage-gated channel subfamily B member 1)
- KIAA1671 (KIAA1671)
- LONRF3 (LON peptidase N-terminal domain and ring finger 3)
- MCAM (melanoma cell adhesion molecule)
- MFAP5 (microfibril associated protein 5)
- MTF1 (metal regulatory transcription factor 1)
- NBPF10 (NBPF member 10)
- NCK2 (NCK adaptor protein 2)
- NR2C2 (nuclear receptor subfamily 2 group C member 2)
- PAPPA (pappalysin 1)
- PCDH7 (protocadherin 7)
- PRIMA1 (proline rich membrane anchor 1)
- PRRC2C (proline rich coiled-coil 2C)
- SIK3 (SIK family kinase 3)
- SLC25A12 (solute carrier family 25 member 12)
- SLC45A4 (solute carrier family 45 member 4)
- SLCO1B3 (solute carrier organic anion transporter family member 1B3)
- SNRK (SNF related kinase)
- SPRED1 (sprouty related EVH1 domain containing 1)
- SRGAP2 (SLIT-ROBO Rho GTPase activating protein 2)
- STAM (signal transducing adaptor molecule)
- STYX (serine/threonine/tyrosine interacting protein)
- TANK (TRAF family member associated NFKB activator)
- TIGD5 (tigger transposable element derived 5)
- TMEM178B (transmembrane protein 178B)
- TTYH3 (tweety family member 3)
- UNK (unk zinc finger)
- WDR12 (WD repeat domain 12)
- WDTC1 (WD and tetratricopeptide repeats 1)
- WNT11 (Wnt family member 11)
- ZBTB7A (zinc finger and BTB domain containing 7A)
- ZMAT3 (zinc finger matrin-type 3)
- ZNF264 (zinc finger protein 264)

Weak evidence from HITS-CLIP, PMID 23313552 (9):
- CHST2 (carbohydrate sulfotransferase 2)
- HERPUD2 (HERPUD family member 2)
- ITPRIP (inositol 1,4,5-trisphosphate receptor interacting protein)
- L1CAM (L1 cell adhesion molecule)
- LRRC40 (leucine rich repeat containing 40)
- PALS2 (protein associated with LIN7 2, MAGUK p55 family member)
- PPP1R2 (protein phosphatase 1 regulatory inhibitor subunit 2)
- SLC6A5 (solute carrier family 6 member 5)
- SLC6A8 (solute carrier family 6 member 8)

Weak evidence from HITS-CLIP, PMID 23824327 (27):
ACVR2B ANGPTL2 CEP97 CHEK1 DHX36 ELK4 EMC3 FGFBP3 GCK GDNF ICA1L IGF2BP1 KCNMB4 KYNU LILRB1 NEGR1 NSUN3 RAB3GAP1 SH3TC2 SIKE1 SLITRK4 SPAST TAS2R30 TRIP10 TSPAN1
TUBD1 ZNF319

Weak evidence from HITS-CLIP, PMID 24906430 (3):
CD2AP, PCK1, REEP3

Weak evidence from HITS-CLIP, PMID 27418678 (4):
ADAT2 MXD1 SMCHD1 ZNF268

Weak evidence from HITS-CLIP, PMID 28735896 (1):
- HSF2 (heat shock transcription factor 2)

Weak evidence from PAR-CLIP, HITS-CLIP, PMID 21572407 (56):
ARID5B, RAB11FIP3, ROCK2, PLAG1, ACSL4, LDHAL6A, ZBTB18, FUBP1, AP1AR, NUP37, ATP2B4, TMEM47, FBXL18, GABRG1, SSPN, MSI2, CREBZF, PPP2R5E, ATP7A, ERC1, STN1, RBM23, TSEN34, CDON, RHCG,
QKI, PRR23A, C4orf33, PLCXD1, PLEKHM3, SAMD12, WEE1, TAGLN2, BMP2, ZNF551, PELP1, EPHA1, ASH1L, TAOK1, ZHX3, HOOK1, TTC39B, MARCHF3, PTPRJ, ATXN3, SLC12A2, BLOC1S4, RRAGC, CNTNAP5, TIMM10,
ZNF562, SMAD9, CLEC12A, MAPK6, LILRB2, OSBPL9

Weak evidence from PAR-CLIP, PMID 20371350 (24):
- CCL11 (C-C motif chemokine ligand 11)
- ZRANB1 (zinc finger RANBP2-type containing 1)
- MLLT10 (MLLT10 histone lysine methyltransferase DOT1L cofactor)
- NR3C1 (nuclear receptor subfamily 3 group C member 1)
- EXOC8 (exocyst complex component 8)
- IFNAR1 (interferon alpha and beta receptor subunit 1)
- CDC50A (cell division cycle 50 P4-ATPase accessory subunit A)
- AASDHPPT (aminoadipate-semialdehyde dehydrogenase-phosphopantetheinyl transferase)
- XPOT (exportin for tRNA)
- SVIP (small VCP interacting protein)
- ETS2 (ETS proto-oncogene 2, transcription factor)
- LBR (lamin B receptor)
- N4BP1 (NEDD4 binding protein 1)
- DEGS1 (delta 4-desaturase, sphingolipid 1)
- RANBP1 (RAN binding protein 1)
- SSB (small RNA binding exonuclease protection factor La)
- IRF2BP2 (interferon regulatory factor 2 binding protein 2)
- MASTL (microtubule associated serine/threonine kinase like)
- POU2F1 (POU class 2 homeobox 1)
- CCDC80 (coiled-coil domain containing 80)
- BCOR (BCL6 corepressor)
- CBX6 (chromobox 6)
- ZNF529 (zinc finger protein 529)
- HUWE1 (HECT, UBA and WWE domain containing E3 ubiquitin protein ligase 1)

Weak evidence from PAR-CLIP, PMID 21572407 (84):
- ZNF460 (zinc finger protein 460)
- SLAIN2 (SLAIN family member 2)
- DGKH (diacylglycerol kinase eta)
- PITPNB (phosphatidylinositol transfer protein beta)
- NUBP1 (NUBP iron-sulfur cluster assembly factor 1, cytosolic)
- OSBP2 (oxysterol binding protein 2)
- ARL8A (ARF like GTPase 8A)
- SNRPD3 (small nuclear ribonucleoprotein D3 polypeptide)
- TNPO1 (transportin 1)
- PMEPA1 (prostate transmembrane protein, androgen induced 1)
- ANXA5 (annexin A5)
- KLF6 (KLF transcription factor 6)
- FAR2 (fatty acyl-CoA reductase 2)
- NLRP8 (NLR family pyrin domain containing 8)
- SGPP2 (sphingosine-1-phosphate phosphatase 2)
- TMEM106C (transmembrane protein 106C)
- NDFIP2 (Nedd4 family interacting protein 2)
- STOX2 (storkhead box 2)
- RBM7 (RNA binding motif protein 7)
- CCDC127 (coiled-coil domain containing 127)
- LINC00955 (long independently transcribed non-coding RNA 955)
- APP (amyloid beta precursor protein)
- ZC3H12C (zinc finger CCCH-type containing 12C)
- BCORL1 (BCL6 corepressor like 1)
- MGAT4C (MGAT4 family member C)
- HNRNPU (heterogeneous nuclear ribonucleoprotein U)
- ZNF267 (zinc finger protein 267)
- RORA (RAR related orphan receptor A)
- KLHDC10 (kelch domain containing 10)
- ARSK (arylsulfatase family member K)
- RPL37 (ribosomal protein L37)
- DDX17 (DEAD-box helicase 17)
- GIMAP7 (GTPase, IMAP family member 7)
- FBXW7 (F-box and WD repeat domain containing 7)
- SERTAD2 (SERTA domain containing 2)
- PTPRD (protein tyrosine phosphatase receptor type D)
- DUSP8 (dual specificity phosphatase 8)
- GTF2B (general transcription factor IIB)
- ACBD5 (acyl-CoA binding domain containing 5)
- APOOL (apolipoprotein O like)
- FAM120AOS (family with sequence similarity 120 member A opposite strand)
- ASF1A (anti-silencing function 1A histone chaperone)
- LMNB1 (lamin B1)
- TBX4 (T-box transcription factor 4)
- DNAH10OS (dynein axonemal heavy chain 10 opposite strand)
- C15orf40 (chromosome 15 open reading frame 40)
- ARK2N (arkadia (RNF111) N-terminal like PKA signaling regulator 2N)
- LIN28B (lin-28 RNA binding posttranscriptional regulator B)
- NEDD4L (NEDD4 like E3 ubiquitin protein ligase)
- CRK (CRK proto-oncogene, adaptor protein)
- FOXP1 (forkhead box P1)
- NFIA (nuclear factor I A)
- DAPK1 (death associated protein kinase 1)
- RAB5C (RAB5C, member RAS oncogene family)
- MYLK3 (myosin light chain kinase 3)
- ERRFI1 (ERBB receptor feedback inhibitor 1)
- ZNF556 (zinc finger protein 556)
- LAMC1 (laminin subunit gamma 1)
- OPN5 (opsin 5)
- HMGN3 (high mobility group nucleosomal binding domain 3)
- TSPAN14 (tetraspanin 14)
- TFAP2C (transcription factor AP-2 gamma)
- MBNL2 (muscleblind like splicing regulator 2)
- ANKRD33B (ankyrin repeat domain 33B)
- SPPL3 (signal peptide peptidase like 3)
- RECK (reversion inducing cysteine rich protein with kazal motifs)
- SNRPD1 (small nuclear ribonucleoprotein D1 polypeptide)
- ARL5B (ARF like GTPase 5B)
- FASTKD4 (FASTK mitochondrial RNA regulator 4)
- VGLL2 (vestigial like family member 2)
- PPIL1 (peptidylprolyl isomerase like 1)
- DDX52 (DExD-box helicase 52)
- TMEM161B (transmembrane protein 161B)
- APIP (APAF1 interacting protein)
- APOL6 (apolipoprotein L6)
- EPM2AIP1 (EPM2A interacting protein 1)
- FREM2 (FRAS1 related extracellular matrix 2)
- OPCML (opioid binding protein/cell adhesion molecule like)
- TMTC3 (transmembrane O-mannosyltransferase targeting cadherins 3)
- FAM229B (family with sequence similarity 229 member B)
- FAM177A1 (family with sequence similarity 177 member A1)
- PLP1 (proteolipid protein 1)
- DDX3X (DEAD-box helicase 3 X-linked)
- IRS1 (insulin receptor substrate 1)

Weak evidence from PAR-CLIP, PMID 22012620 (21):
TMEM135, HIVEP1, CCN2, REST, MIER1, GPRIN2, SHISA2, RAB18, SLC7A11, PRPF40A, ZNF354B, ID4, CBR1, SNX3, ALG10B, HPSE, GULP1, CERCAM, SLC16A1, PLK2, BMPR1A

Weak evidence from PAR-CLIP, PMID 22100165 (10):
ARHGAP29, FER, GMNC, HSPA14, KLHL23, SLC16A6, TMEM164, TMX4, TRAF6, UBE2K

Weak evidence from PAR-CLIP, PMID 23446348 (335):
ABCF1 ABHD13 ABHD18 ABI2 ACER3 ADAMTS4 ADCY9 ADCYAP1 ADH1B AGPS AJAP1 AKAP10 AKAP8 AMD1 AMER1 ANKRD44 AR ARHGAP21 ARHGAP42 ARHGEF33 ARID3A ARSJ ASB11 BACH1 BACH2
BMP2K BRCC3 BRI3BP BTBD19 C10orf67 C1orf50 CA12 CABP4 CALHM5 CALML4 CAPN5 CARF CASD1 CCDC38 CCT4 CD180 CD226 CD55 CDKL1 CEP104 CFL2 CHAF1B CHRM3 CLEC2D CLVS2
CNOT6L COL8A1 COPS8 CRADD CREB1 CRIM1 CSMD1 CSRNP3 CTLA4 CUL2 CYGB CYP4F11 DBT DCLRE1C DDI2 DDX55 DDX6 DENR DEPTOR DGKG DMAC2L DNAAF10 DNAJB14 DOCK4 DOCK7
DTX4 DUSP7 E2F8 EFHC1 EIF2B1 ELF2 EMC7 ENTHD1 EPHA5 EPOR ETV6 EVI5 F2RL1 FAM182B FBXL3 FBXO48 FBXO9 FKBP14 FOCAD FOXL1 FRRS1 FZD5 G3BP2 GLRX2 GPATCH11
GPR141 GRAMD1B GRID1 GRID2 GRIK3 GRIN2B GSK3B GSR GTF2H1 GTPBP2 H3C2 HDGF HHIP HMGB2 HMGXB4 HOXA11 HOXC4 HOXD10 HS2ST1 HSPA13 IFTAP IGF1 IKZF4 IL6ST IMPG2
INSYN1 INTU ITGA1 ITPRIPL1 ITPRIPL2 KANSL1L KARS1 KAT6A KCNJ3 KCNJ6 KCNK12 KCNN3 KHSRP KLF7 KLHL9 KPNA4 KRT222 L2HGDH LARP1 LDHA LDLR LHFPL5 LMTK2 LPAR3 LRP6
LRP8 LRRC55 LRRC63 MAN1A2 MAP3K12 MARCHF6 MARCKS MBNL3 MBTD1 MFSD8 MIPOL1 MLLT3 MMADHC MMP16 MON1B MYADM MYBL1 MYBPC1 NAA25 NAA40 NABP1 NCAM2 NDST1 NELL2 NEXMIF
NFIB NFIC NHSL3 NLGN4X NLK NLRP9 NPTN NRF1 NRIP1 NTRK3 OTX1 PALM2AKAP2 PAPSS2 PAQR3 PCBP2 PCDH10 PCGF2 PCMTD1 PDCD10 PDE10A PEX5L PHACTR2 PHEX PHF8 PHIP
PIAS1 PIK3CG PIK3R1 PIP4P1 PITPNC1 PLEKHA3 PLEKHA6 PLRG1 PLXDC2 PMAIP1 POPDC1 POT1 POU2F2 PPARGC1A PPIP5K2 PPP1R1A PPP4R2 PRKCD PRKD3 PROX1 PRRX1 PTP4A2 PUM1 PURA PURG
PYHIN1 RAB3B RAB5B RABGAP1 RAI1 RAPH1 RARS2 RBBP9 RC3H1 RCAN2 RIC8B RPL23A RPP14 RPS27A RSBN1 RSBN1L RTN4RL1 RUNX1T1 SCIN SEC23IP SEMA3F SENP1 SENP3 SERTM1 SHOX2
SIPA1L3 SLC24A2 SLC25A27 SLC2A12 SLC30A4 SLC35E3 SLC35F6 SLC8A1 SOX5 SP1 SPATA2 SPPL2A SPSB1 SRP72 STARD8 STRN SUCNR1 SULT1B1 SV2B SYP TACR3 TAFA1 TBPL1 TBX18 TBX20
TECRL TENT4B TET2 THSD7A TMCO1 TMEM106B TNFRSF9 TNFSF9 TNIP1 TPPP TRIM13 TRIM2 TRIM23 TRMO TRPM6 TSLIG2 TSNARE1 TSPAN2 UBN2 UBXN2B UCHL3 UGT2B4 UHMK1 UNG USF3
USP25 USP51 VAMP4 VCAM1 VENTX VHLL WASL WDR17 WDR72 WDR76 WNT5A XKR6 XRCC3 XRN1 YAF2 YWHAZ ZBED3 ZBTB16 ZBTB20 ZC3H6 ZDHHC5 ZER1 ZFHX3 ZIC5 ZMYM2
ZNF273 ZNF318 ZNF333 ZNF347 ZNF512B ZNF516 ZNF608 ZNF609 ZNF675 ZXDA

Weak evidence from PAR-CLIP, PMID 23592263 (16):
- CD81 (CD81 molecule)
- CPEB2 (cytoplasmic polyadenylation element binding protein 2)
- CREBRF (CREB3 regulatory factor)
- INSIG2 (insulin induced gene 2)
- LAPTM4A (lysosomal protein transmembrane 4 alpha)
- LIMA1 (LIM domain and actin binding 1)
- LMNB2 (lamin B2)
- NUFIP2 (nuclear FMR1 interacting protein 2)
- PDHX (pyruvate dehydrogenase complex component X)
- PLEKHA1 (pleckstrin homology domain containing A1)
- PPP1CC (protein phosphatase 1 catalytic subunit gamma)
- PTK7 (protein tyrosine kinase 7 (inactive))
- STAU1 (staufen double-stranded RNA binding protein 1)
- THBS1 (thrombospondin 1)
- USP6NL (USP6 N-terminal like)
- ZNF507 (zinc finger protein 507)

Weak evidence from PAR-CLIP, PMID 24398324 (5):
BLTP1, BTG2, KCNK1, RNF6, SMARCAD1

Weak evidence from PAR-CLIP, PMID 26701625 (1):
RNF44

Weak evidence from PAR-CLIP, PMID 27292025 (1):
ANGEL2
